DSG1 (desmoglein 1)
Signalling relations curated in SPIKE. Organism: Homo sapiens.

Upstream: ATM regulates (effect not stated) DSG1 by phosphorylation. Shelly
Interacts with: CSH1 (Y2H) [PMID 17145710]; ZNRD2 (Y2H) [PMID 17145710, 17353931]; BRK1 (Y2H) [PMID 17145710]; RUVBL1 (IP) [PMID 17353931]; VRK3 (Y2H) [PMID 17145710]